Pathway figure: DMMIC derivatization-assisted liquid chromatography-mass spectrometry method for metabolite profiling of the glutathione anabolic pathway in esophageal cancer tissues and cells
Paper: DMMIC derivatization-assisted liquid chromatography-mass spectrometry method for metabolite profiling of the glutathione anabolic pathway in esophageal cancer tissues and cells. Li Liu, et al. J Pharm Anal. 2023 Nov;13(11):1365-1373. PMC10759256, GA1
Candidate Homo sapiens genes, from OCR of the figure and alias matching: GCLC, GCLM, GSS

Caption: Figure
